Caption: A schematic view of Adenylyl cyclase (AC) signaling pathway and the effects of shear stress in red blood cells. Shear stress could activate some non-selective cation channels which causes calcium (Ca+2) entry. Ca+2 ions bind Calmodulin (CaM) and activate membrane bound AC which is also activated by β2 adrenergic receptors (βAR) and prostacyclin receptors (IPR). AC catalyzes the conversion of adenosine monophosphate (AMP) to cyclic adenosine monophosphate (Chu et al.) that activates Protein kinase A (PKA). Phosphodiesterases (PDE) facilitate the conversion of cAMP to AMP or cyclic guanosine monophosphate (cGMP) to guanosine monophosphate (GMP).
Paper: A preliminary study of phosphodiesterases and adenylyl cyclase signaling pathway on red blood cell deformability of sickle cell patients. Evrim Goksel, et al. Front Physiol. 2023;14:1215835. PMC10540448, F8
Pathway figure: Preliminary study of phosphodiesterases and adenylyl cyclase signaling pathway on red blood cell deformability of sickle cell patients
